Regulon: LFY regulon (part 6 of 7)
Species: Arabidopsis thaliana
Database: PlantRegMap
Regulator gene: AT5G61850, floral meristem identity control protein LEAFY (LFY)

- AT4G32190, Myosin heavy chain-related protein: ChIP-seq (seedling)
- ASY2 (AT4G32200), DNA-binding HORMA family protein: ChIP-seq (seedling)
- AT4G32230, uncharacterized protein: ChIP-seq (seedling)
- AT4G32285, ENTH/ANTH/VHS superfamily protein: ChIP-seq (seedling)
- SHS1 (AT4G32400), Mitochondrial substrate carrier family protein: ChIP-seq (seedling)
- CESA1 (AT4G32410), cellulose synthase 1: ChIP-seq (seedling)
- AT4G32470, Cytochrome bd ubiquinol oxidase, 14kDa subunit: ChIP-seq (seedling)
- AT4G32480, sugar phosphate exchanger, putative (DUF506): ChIP-seq (seedling)
- AME3 (AT4G32660), Protein kinase superfamily protein: ChIP-seq (seedling)
- AT4G32680, uncharacterized protein: ChIP-seq (seedling)
- AT4G32700, MUS308 and mammalian DNA polymerase-like protein: ChIP-seq (seedling)
- AT4G32785: ChIP-seq (seedling)
- AT4G32800, Integrase-type DNA-binding superfamily protein: ChIP-seq (seedling)
- AUR1 (AT4G32830), ataurora1: ChIP-seq (seedling)
- AT4G32930, uncharacterized protein: ChIP-seq (seedling)
- AT4G32960, BRISC/BRCA1-A complex protein: ChIP-seq (seedling)
- SQD1 (AT4G33030), sulfoquinovosyldiacylglycerol 1: ChIP-seq (seedling)
- SLOMO (AT4G33210), F-box family protein: ChIP-seq (seedling)
- BAK1 (AT4G33430), BRI1-associated receptor kinase: ChIP-seq (seedling)
- ABCI10 (AT4G33460), ABC transporter family protein: ChIP-seq (seedling)
- AT4G33467, uncharacterized protein: ChIP-seq (seedling)
- RPD1 (AT4G33495), Ubiquitin carboxyl-terminal hydrolase family protein: ChIP-seq (seedling)
- AT4G33500, Protein phosphatase 2C family protein: ChIP-seq (seedling)
- DHS2 (AT4G33510), 3-deoxy-d-arabino-heptulosonate 7-phosphate synthase: ChIP-seq (seedling)
- PAA1 (AT4G33520), P-type ATP-ase 1: ChIP-seq (seedling)
- KUP5 (AT4G33530), K+ uptake permease 5: ChIP-seq (seedling)
- AT4G33540, metallo-beta-lactamase family protein: ChIP-seq (seedling)
- AT4G33620, Cysteine proteinases superfamily protein: ChIP-seq (seedling)
- AT4G33640, costars family protein: ChIP-seq (seedling)
- DRP3A (AT4G33650), dynamin-related protein 3A: ChIP-seq (seedling)
- AT4G33666, uncharacterized protein: ChIP-seq (seedling)
- AGD2 (AT4G33680), Pyridoxal phosphate (PLP)-dependent transferases superfamily protein: ChIP-seq (seedling)
- AT4G33700, CBS domain protein (DUF21): ChIP-seq (seedling)
- AT4G33910, 2-oxoglutarate (2OG) and Fe(II)-dependent oxygenase superfamily protein: ChIP-seq (seedling)
- SSN2 (AT4G33925), zinc finger SWIM domain protein: ChIP-seq (seedling)
- AT4G33945, ARM repeat superfamily protein: ChIP-seq (seedling)
- EMB2758 (AT4G33990), Tetratricopeptide repeat (TPR)-like superfamily protein: ChIP-seq (seedling)
- UGT73B3 (AT4G34131), UDP-glucosyl transferase 73B3: ChIP-seq (seedling)
- UGT73B2 (AT4G34135), UDP-glucosyltransferase 73B2: ChIP-seq (seedling)
- AT4G34215, carbohydrate esterase, putative (DUF303): ChIP-seq (seedling)
- ALDH3I1 (AT4G34240), aldehyde dehydrogenase 3I1: ChIP-seq (seedling)
- AT4G34290, SWIB/MDM2 domain superfamily protein: ChIP-seq (seedling)
- XLG2 (AT4G34390), extra-large GTP-binding protein 2: ChIP-seq (seedling)
- CAP1 (AT4G34490), cyclase associated protein 1: ChIP-seq (seedling)
- AT4G34560, uncharacterized protein: ChIP-seq (seedling)
- SSR16 (AT4G34620), small subunit ribosomal protein 16: ChIP-seq (seedling)
- AT4G34660, SH3 domain-containing protein: ChIP-seq (seedling)
- ADC2 (AT4G34710), arginine decarboxylase 2: ChIP-seq (seedling)
- ASE2 (AT4G34740), GLN phosphoribosyl pyrophosphate amidotransferase 2: ChIP-seq (seedling)
- MRL1 (AT4G34830), Pentatricopeptide repeat (PPR) superfamily protein: ChIP-seq (seedling)
- AT4G34840, Phosphorylase superfamily protein: ChIP-seq (seedling)
- A/N-InvB (AT4G34860), Plant neutral invertase family protein: ChIP-seq (seedling)
- ROC5 (AT4G34870), rotamase cyclophilin 5: ChIP-seq (seedling)
- XDH2 (AT4G34900), xanthine dehydrogenase 2: ChIP-seq (seedling)
- AT4G34910, P-loop containing nucleoside triphosphate hydrolases superfamily protein: ChIP-seq (seedling)
- AT4G34930, PLC-like phosphodiesterases superfamily protein: ChIP-seq (seedling)
- AT4G35295, homoserine kinase, putative / HSK: ChIP-seq (seedling)
- CPK5 (AT4G35310), calmodulin-domain protein kinase 5: ChIP-seq (seedling)
- AGF1 (AT4G35390), AT-hook protein of GA feedback 1: ChIP-seq (seedling)
- MRPL11 (AT4G35490), mitochondrial ribosomal protein L11: ChIP-seq (seedling)
- AT4G35500, Protein kinase superfamily protein: ChIP-seq (seedling)
- MLH3 (AT4G35520), MUTL protein homolog 3: ChIP-seq (seedling)
- AT4G35530, phosphatidylinositolglycan-like protein: ChIP-seq (seedling)
- AT4G35540, POLLEN-EXPRESSED TRANSCRIPTION FACTOR 2: ChIP-seq (seedling)
- CYCB2;2 (AT4G35620), Cyclin B2;2: ChIP-seq (seedling)
- SERAT3;2 (AT4G35640), serine acetyltransferase 3;2: ChIP-seq (seedling)
- DAZ3 (AT4G35700), zinc finger (C2H2 type) family protein: ChIP-seq (seedling)
- AT4G35730, Regulator of Vps4 activity in the MVB pathway protein: ChIP-seq (seedling)
- RecQl3 (AT4G35740), DEAD/DEAH box RNA helicase family protein: ChIP-seq (seedling)
- AT4G35750, SEC14 cytosolic factor family protein / phosphoglyceride transfer family protein: ChIP-seq (seedling)
- LTO1 (AT4G35760), NAD(P)H dehydrogenase (quinone)s: ChIP-seq (seedling)
- SEN1 (AT4G35770), Rhodanese/Cell cycle control phosphatase superfamily protein: ChIP-seq (seedling)
- AT4G35785, RNA-binding (RRM/RBD/RNP motifs) family protein: ChIP-seq (seedling)
- PLDDELTA (AT4G35790), phospholipase D delta: ChIP-seq (seedling)
- NRPB1 (AT4G35800), RNA polymerase II large subunit: ChIP-seq (seedling)
- GB2 (AT4G35860), GTP-binding 2: ChIP-seq (seedling)
- LARP1c (AT4G35890), winged-helix DNA-binding transcription factor family protein: ChIP-seq (seedling)
- MCA1 (AT4G35920), PLAC8 family protein: ChIP-seq (seedling)
- FBS4 (AT4G35930), F-box family protein: ChIP-seq (seedling)
- AT4G35940, uncharacterized protein: ChIP-seq (seedling)
- AT4G35985, Senescence/dehydration-associated protein-like protein: ChIP-seq (seedling)
- ARO3 (AT4G36030), armadillo repeat only 3: ChIP-seq (seedling)
- AT4G36032, ncRNA: ChIP-seq (seedling)
- AT4G36130, Ribosomal protein L2 family: ChIP-seq (seedling)
- AT4G36140, disease resistance protein (TIR-NBS-LRR class): ChIP-seq (seedling)
- GATA7 (AT4G36240), GATA transcription factor 7: ChIP-seq (seedling)
- ALDH3F1 (AT4G36250), aldehyde dehydrogenase 3F1: ChIP-seq (seedling)
- AT4G36270, ATP binding protein: ChIP-seq (seedling)
- CRT1 (AT4G36290), compromized recognition of TCV 1: ChIP-seq (seedling)
- LCB1 (AT4G36480), long-chain base1: ChIP-seq (seedling)
- AT4G36520, Chaperone DnaJ-domain superfamily protein: ChIP-seq (seedling)
- AT4G36580, AAA-type ATPase family protein: ChIP-seq (seedling)
- GBF1 (AT4G36730), G-box binding factor 1: ChIP-seq (seedling)
- RCE1 (AT4G36800), RUB1 conjugating enzyme 1: ChIP-seq (seedling)
- GGPS1 (AT4G36810), geranylgeranyl pyrophosphate synthase 1: ChIP-seq (seedling)
- MEE69 (AT4G37140), alpha/beta-Hydrolases superfamily protein: ChIP-seq (seedling)
- AT4G37240, HTH-type transcriptional regulator: ChIP-seq (seedling)
- CYCB1;1 (AT4G37490), CYCLIN B1;1: ChIP-seq (seedling)
- AT4G37560, Acetamidase/Formamidase family protein: ChIP-seq (seedling)
- NPY5 (AT4G37590), Phototropic-responsive NPH3 family protein: ChIP-seq (seedling)
- BT5 (AT4G37610), BTB and TAZ domain protein 5: ChIP-seq (seedling)
- AT4G37820, uncharacterized protein: ChIP-seq (seedling)
- ELI3-2 (AT4G37990), cinnamyl alcohol dehydrogenase 8: ChIP-seq (seedling)
- AT4G38010, Pentatricopeptide repeat (PPR-like) superfamily protein: ChIP-seq (seedling)
- AT4G38020, tRNA/rRNA methyltransferase (SpoU) family protein: ChIP-seq (seedling)
- AT4G38050, Xanthine/uracil permease family protein: ChIP-seq (seedling)
- AT4G38052: ChIP-seq (seedling)
- FRS9 (AT4G38170), FAR1-related sequence 9: ChIP-seq (seedling)
- AT4G38215, ncRNA: ChIP-seq (seedling)
- AT4G38225, glycerol kinase: ChIP-seq (seedling)
- AT4G38380, MATE efflux family protein: ChIP-seq (seedling)
- STY46 (AT4G38470), ACT-like protein tyrosine kinase family protein: ChIP-seq (seedling)
- AT4G38480, Transducin/WD40 repeat-like superfamily protein: ChIP-seq (seedling)
- AT4G38495, chromatin-remodeling complex subunit: ChIP-seq (seedling)
- AT4G38550, phospholipase-like protein (PEARLI 4) family protein: ChIP-seq (seedling)
- FP6 (AT4G38580), farnesylated protein 6: ChIP-seq (seedling)
- KAK (AT4G38600), HECT ubiquitin protein ligase family protein KAK: ChIP-seq (seedling)
- AT4G38932, ncRNA: ChIP-seq (seedling)
- AT4G38940, Galactose oxidase/kelch repeat superfamily protein: ChIP-seq (seedling)
- GH9B18 (AT4G39010), glycosyl hydrolase 9B18: ChIP-seq (seedling)
- AT4G39050, Kinesin motor family protein: ChIP-seq (seedling)
- BZS1 (AT4G39070), B-box zinc finger family protein: ChIP-seq (seedling)
- VHA-A3 (AT4G39080), vacuolar proton ATPase A3: ChIP-seq (seedling)
- AT4G39150, DNAJ heat shock N-terminal domain-containing protein: ChIP-seq (seedling)
- APL3 (AT4G39210), Glucose-1-phosphate adenylyltransferase family protein: ChIP-seq (seedling)
- CCR1 (AT4G39260), cinnamoyl coa reductase 1: ChIP-seq (seedling)
- PLS (AT4G39403), polari: ChIP-seq (seedling)
- AT4G39530, Tetratricopeptide repeat (TPR)-like superfamily protein: ChIP-seq (seedling)
- AT4G39550, Galactose oxidase/kelch repeat superfamily protein: ChIP-seq (seedling)
- AT4G39570, Galactose oxidase/kelch repeat superfamily protein: ChIP-seq (seedling)
- GGT1 (AT4G39640), glutamate:glyoxylate aminotransferase: ChIP-seq (seedling)
- AT4G39675, uncharacterized protein: ChIP-seq (seedling)
- AT4G39680, SAP domain-containing protein: ChIP-seq (seedling)
- AT4G39745, hydroxyproline-rich glycoprotein family protein: ChIP-seq (seedling)
- MIPS1 (AT4G39800), myo-inositol-1-phosphate synthase 1: ChIP-seq (seedling)
- AT4G39838, ncRNA: ChIP-seq (seedling)
- AT4G39870, TLD-domain containing nucleolar protein: ChIP-seq (seedling)
- AT4G39900, adenine deaminase: ChIP-seq (seedling)
- DHS1 (AT4G39980), 3-deoxy-D-arabino-heptulosonate 7-phosphate synthase 1: ChIP-seq (seedling)
- AT4G40000, S-adenosyl-L-methionine-dependent methyltransferases superfamily protein: ChIP-seq (seedling)
- AT4G40020, Myosin heavy chain-related protein: ChIP-seq (seedling)
- AT4G40030, Histone superfamily protein: ChIP-seq (seedling)
- AT4G40040, Histone superfamily protein: ChIP-seq (seedling)
- AT4G40042, Microsomal signal peptidase 12 kDa subunit (SPC12): ChIP-seq (seedling)
- AT5G01010, retinal-binding protein: ChIP-seq (seedling)
- AT5G01175, ncRNA: ChIP-seq (seedling)
- AT5G01215, ncRNA: ChIP-seq (seedling)
- AT5G01390, DNAJ heat shock family protein: ChIP-seq (seedling)
- AT5G01420, Glutaredoxin family protein: ChIP-seq (seedling)
- AT5G01470, S-adenosyl-L-methionine-dependent methyltransferases superfamily protein: ChIP-seq (seedling)
- RUS5 (AT5G01510), root UVB sensitive protein (Protein of unknown function, DUF647): ChIP-seq (seedling)
- LECRKA4.1 (AT5G01540), lectin receptor kinase a4.1: ChIP-seq (seedling)
- LECRKA4.3 (AT5G01560), lectin receptor kinase a4.3: ChIP-seq (seedling)
- OSH1 (AT5G01580), gamma interferon responsive lysosomal thiol (GILT) reductase family protein: ChIP-seq (seedling)
- AT5G01590, histone-lysine N-methyltransferase ATXR3-like protein: ChIP-seq (seedling)
- FER1 (AT5G01600), ferretin 1: ChIP-seq (seedling)
- BRCA2B (AT5G01630), BRCA2-like B: ChIP-seq (seedling)
- SCAR4 (AT5G01730), SCAR family protein 4: ChIP-seq (seedling)
- AT5G01760, ENTH/VHS/GAT family protein: ChIP-seq (seedling)
- AT5G01780, 2-oxoglutarate-dependent dioxygenase family protein: ChIP-seq (seedling)
- AT5G01910, myelin transcription factor: ChIP-seq (seedling)
- AT5G01940, eukaryotic translation initiation factor 2B family protein / eIF-2B family protein: ChIP-seq (seedling)
- AT5G01970, heat-inducible transcription repressor: ChIP-seq (seedling)
- AT5G02025, tRNA-Gly: ChIP-seq (seedling)
- Fes1C (AT5G02150): ChIP-seq (seedling)
- FHL (AT5G02200), far-red-elongated hypocotyl1-like protein: ChIP-seq (seedling)
- AT5G02220, cyclin-dependent kinase inhibitor: ChIP-seq (seedling)
- AT5G02240, NAD(P)-binding Rossmann-fold superfamily protein: ChIP-seq (seedling)
- AT5G02435, tRNA-Val: ChIP-seq (seedling)
- HSC70-1 (AT5G02500), heat shock cognate protein 70-1: ChIP-seq (seedling)
- AT5G02502, Oligosaccaryltransferase: ChIP-seq (seedling)
- AT5G02505, tRNA-His: ChIP-seq (seedling)
- AT5G02520, dentin sialophosphoprotein-like protein: ChIP-seq (seedling)
- AT5G02530, RNA-binding (RRM/RBD/RNP motifs) family protein: ChIP-seq (seedling)
- AT5G02570, Histone superfamily protein: ChIP-seq (seedling)
- AT5G02610, Ribosomal L29 family protein: ChIP-seq (seedling)
- Cand6 (AT5G02630), Lung seven transmembrane receptor family protein: ChIP-seq (seedling)
- AT5G02760, Protein phosphatase 2C family protein: ChIP-seq (seedling)
- RHL2 (AT5G02820), Spo11/DNA topoisomerase VI, subunit A protein: ChIP-seq (seedling)
- UPL4 (AT5G02880), ubiquitin-protein ligase 4: ChIP-seq (seedling)
- AT5G02940, ion channel POLLUX-like protein, putative (DUF1012): ChIP-seq (seedling)
- IMPA-9 (AT5G03070), importin alpha isoform 9: ChIP-seq (seedling)
- LPPgamma (AT5G03080), Phosphatidic acid phosphatase (PAP2) family protein: ChIP-seq (seedling)
- P58IPK (AT5G03160), DnaJ P58IPK-like protein: ChIP-seq (seedling)
- AT5G03360, cysteine/histidine-rich C1 domain protein: ChIP-seq (seedling)
- AT5G03370, acylphosphatase family: ChIP-seq (seedling)
- AT5G03380, Heavy metal transport/detoxification superfamily protein: ChIP-seq (seedling)
- AT5G03390, hypothetical protein (DUF295): ChIP-seq (seedling)
- AT5G03430, phosphoadenosine phosphosulfate (PAPS) reductase family protein: ChIP-seq (seedling)
- AT5G03480, RNA-binding (RRM/RBD/RNP motifs) family protein: ChIP-seq (seedling)
- RABC2A (AT5G03530), RAB GTPase homolog C2A: ChIP-seq (seedling)
- IREG2 (AT5G03570), iron regulated 2: ChIP-seq (seedling)
- AT5G03705, tRNA-Leu: ChIP-seq (seedling)
- AT5G03710, replication factor C large subunit: ChIP-seq (seedling)
- AT5G03880, Thioredoxin family protein: ChIP-seq (seedling)
- AT5G03900, Iron-sulfur cluster biosynthesis family protein: ChIP-seq (seedling)
- AT5G04060, S-adenosyl-L-methionine-dependent methyltransferases superfamily protein: ChIP-seq (seedling)
- AT5G04070, NAD(P)-binding Rossmann-fold superfamily protein: ChIP-seq (seedling)
- GLU1 (AT5G04140), glutamate synthase 1: ChIP-seq (seedling)
- AtRZ-1c (AT5G04280), RNA-binding (RRM/RBD/RNP motifs) family protein with retrovirus zinc finger-like domain-containing protein: ChIP-seq (seedling)
- AT5G04440, RAP release 2, galactose-binding-like domain protein, putative (DUF1997): ChIP-seq (seedling)
- PDK1 (AT5G04510), 3'-phosphoinositide-dependent protein kinase 1: ChIP-seq (seedling)
- AT5G04520, 3-oxoacyl-acyl-carrier synthase-like protein (Protein of unknown function DUF455): ChIP-seq (seedling)
- DME (AT5G04560), HhH-GPD base excision DNA repair family protein: ChIP-seq (seedling)
- AT5G04610, S-adenosyl-L-methionine-dependent methyltransferases superfamily protein: ChIP-seq (seedling)
- AT5G04790, uncharacterized protein: ChIP-seq (seedling)
- AT5G04800, Ribosomal S17 family protein: ChIP-seq (seedling)
- AT5G04840, bZIP protein: ChIP-seq (seedling)
- NOL (AT5G04900), NYC1-like protein: ChIP-seq (seedling)
- TOC34 (AT5G05000), translocon at the outer envelope membrane of chloroplasts 34: ChIP-seq (seedling)
- AT5G05100, Single-stranded nucleic acid binding R3H protein: ChIP-seq (seedling)
- AT5G05180, myosin heavy chain, striated protein: ChIP-seq (seedling)
- AT5G05210, Surfeit locus protein 6: ChIP-seq (seedling)
- AT5G05220, uncharacterized protein: ChIP-seq (seedling)
- AT5G05230, RING/U-box superfamily protein: ChIP-seq (seedling)
- AT5G05250, uncharacterized protein: ChIP-seq (seedling)
- EXPA2 (AT5G05290), expansin A2: ChIP-seq (seedling)
- EIF2 ALPHA (AT5G05470), eukaryotic translation initiation factor 2 alpha subunit: ChIP-seq (seedling)
- AT5G05510, Mad3/BUB1 homology region 1: ChIP-seq (seedling)
- AL1 (AT5G05610), alfin-like 1: ChIP-seq (seedling)
- GCP2 (AT5G05620), gamma-tubulin complex protein 2: ChIP-seq (seedling)
- AT5G05710, Pleckstrin homology (PH) domain superfamily protein: ChIP-seq (seedling)
- UGT76C2 (AT5G05860), UDP-glucosyl transferase 76C2: ChIP-seq (seedling)
- AT5G05985, tRNA-Val: ChIP-seq (seedling)
- AT5G05990, Mitochondrial glycoprotein family protein: ChIP-seq (seedling)
- EIF3G2 (AT5G06000), eukaryotic translation initiation factor 3G2: ChIP-seq (seedling)
- GPAT7 (AT5G06090), glycerol-3-phosphate acyltransferase 7: ChIP-seq (seedling)
- AT5G06110, DnaJ and myb-like DNA-binding domain-containing protein: ChIP-seq (seedling)
- AT5G06125, tRNA-Leu: ChIP-seq (seedling)
- AT5G06165, ncRNA: ChIP-seq (seedling)
- AT5G06180, fission ELM1-like protein (DUF1022): ChIP-seq (seedling)
- AT5G06210, RNA binding (RRM/RBD/RNP motifs) family protein: ChIP-seq (seedling)
- AT5G06360, Ribosomal protein S8e family protein: ChIP-seq (seedling)
- FLA17 (AT5G06390), FASCICLIN-like arabinogalactan protein 17 precursor: ChIP-seq (seedling)
- AT5G06550, transferring glycosyl group transferase: ChIP-seq (seedling)
- AT5G06580, FAD-linked oxidases family protein: ChIP-seq (seedling)
- WCRKC1 (AT5G06690), WCRKC thioredoxin 1: ChIP-seq (seedling)
- AT5G06990, MIZU-KUSSEI-like protein (Protein of unknown function, DUF617): ChIP-seq (seedling)
- ST2A (AT5G07010), sulfotransferase 2A: ChIP-seq (seedling)
- WRKY26 (AT5G07100), WRKY DNA-binding protein 26: ChIP-seq (seedling)
- SNX2b (AT5G07120), sorting nexin 2B: ChIP-seq (seedling)
- AT5G07140, Protein kinase superfamily protein: ChIP-seq (seedling)
- IQD24 (AT5G07240), IQ-domain 24: ChIP-seq (seedling)
- XBAT33 (AT5G07270), uncharacterized protein: ChIP-seq (seedling)
- AT5G07340, Calreticulin family protein: ChIP-seq (seedling)
- Tudor1 (AT5G07350), TUDOR-SN protein 1: ChIP-seq (seedling)
- GRP18 (AT5G07520), glycine-rich protein 18: ChIP-seq (seedling)
- AT5G07570, glycine/proline-rich protein: ChIP-seq (seedling)
- AT5G07820, Plant calmodulin-binding protein-like protein: ChIP-seq (seedling)
- PIA1 (AT5G07840), Ankyrin repeat family protein: ChIP-seq (seedling)
- DGK1 (AT5G07920), diacylglycerol kinase1: ChIP-seq (seedling)
- AT5G07940, dentin sialophosphoprotein-like protein: ChIP-seq (seedling)
- AT5G07980, dentin sialophosphoprotein-like protein: ChIP-seq (seedling)
- AT5G08139, RING/U-box superfamily protein: ChIP-seq (seedling)
- AT5G08230, tudor/PWWP/MBT domain protein: ChIP-seq (seedling)
- HEMC (AT5G08280), hydroxymethylbilane synthase: ChIP-seq (seedling)
- ATSTE14B (AT5G08335), Isoprenylcysteine carboxyl methyltransferase (ICMT) family: ChIP-seq (seedling)
- AT5G08460, GDSL-like Lipase/Acylhydrolase superfamily protein: ChIP-seq (seedling)
- AT5G08540, ribosomal RNA small subunit methyltransferase J: ChIP-seq (seedling)
- SNRK2.1 (AT5G08590), SNF1-related protein kinase 2.1: ChIP-seq (seedling)
- FLS1 (AT5G08640), flavonol synthase 1: ChIP-seq (seedling)
- SRT2 (AT5G09230), sirtuin 2: ChIP-seq (seedling)
- KUP7 (AT5G09400), K+ uptake permease 7: ChIP-seq (seedling)
- TOC64-V (AT5G09420), translocon at the outer membrane of chloroplasts 64-V: ChIP-seq (seedling)
- AT5G09443, ncRNA: ChIP-seq (seedling)
- AT5G09450, Tetratricopeptide repeat (TPR)-like superfamily protein: ChIP-seq (seedling)
- PMDH2 (AT5G09660), peroxisomal NAD-malate dehydrogenase 2: ChIP-seq (seedling)
- AT5G09755, tRNA-Glu: ChIP-seq (seedling)
- AT5G09760, Plant invertase/pectin methylesterase inhibitor superfamily: ChIP-seq (seedling)
- ACT7 (AT5G09810), actin 7: ChIP-seq (seedling)
- THO1 (AT5G09860), nuclear matrix protein-like protein: ChIP-seq (seedling)
- CESA5 (AT5G09870), cellulose synthase 5: ChIP-seq (seedling)
- NRPB4 (AT5G09920), RNA polymerase II, Rpb4, core protein: ChIP-seq (seedling)
- ABCF2 (AT5G09930), ABC transporter family protein: ChIP-seq (seedling)
- AT5G10020, Leucine-rich receptor-like protein kinase family protein: ChIP-seq (seedling)
- TGA4 (AT5G10030), TGACG motif-binding factor 4: ChIP-seq (seedling)
- FLC (AT5G10140), K-box region and MADS-box transcription factor family protein: ChIP-seq (seedling)
- ASN3 (AT5G10240), asparagine synthetase 3: ChIP-seq (seedling)
- AT5G10350, RNA-binding (RRM/RBD/RNP motifs) family protein: ChIP-seq (seedling)
- RING1 (AT5G10380), RING/U-box superfamily protein: ChIP-seq (seedling)
- AT5G10390, Histone superfamily protein: ChIP-seq (seedling)
- AT5G10460, Haloacid dehalogenase-like hydrolase (HAD) superfamily protein: ChIP-seq (seedling)
- AT5G10560, Glycosyl hydrolase family protein: ChIP-seq (seedling)
- AT5G10710, centromere protein O: ChIP-seq (seedling)
- AT5G10740, Protein phosphatase 2C family protein: ChIP-seq (seedling)
- AT5G10760, Eukaryotic aspartyl protease family protein: ChIP-seq (seedling)
- AT5G10770, Eukaryotic aspartyl protease family protein: ChIP-seq (seedling)
- AT5G10880, tRNA synthetase-related / tRNA ligase-like protein: ChIP-seq (seedling)
- AT5G10900, Calcineurin-like metallo-phosphoesterase superfamily protein: ChIP-seq (seedling)
- AT5G10910, mraW methylase family protein: ChIP-seq (seedling)
- AT5G10920, L-Aspartase-like family protein: ChIP-seq (seedling)
- AT5G11000, hypothetical protein (DUF868): ChIP-seq (seedling)
- AT5G11020, Protein kinase superfamily protein: ChIP-seq (seedling)
- AT5G11027: ChIP-seq (seedling)
- ALF4 (AT5G11030), aberrant root formation protein: ChIP-seq (seedling)
- KNAT4 (AT5G11060), homeobox protein knotted-1-like 4: ChIP-seq (seedling)
- GLR2.5 (AT5G11210), glutamate receptor 2.5: ChIP-seq (seedling)
- AT5G11350, DNAse I-like superfamily protein: ChIP-seq (seedling)
- AT5G11370, FBD / Leucine Rich Repeat domains containing protein: ChIP-seq (seedling)
- AT5G11420, transmembrane protein, putative (Protein of unknown function, DUF642): ChIP-seq (seedling)
- AT5G11430, SPOC domain / Transcription elongation factor S-II protein: ChIP-seq (seedling)
- CID5 (AT5G11440), CTC-interacting domain 5: ChIP-seq (seedling)
- AT5G11480, P-loop containing nucleoside triphosphate hydrolases superfamily protein: ChIP-seq (seedling)
- AT5G11560, catalytics: ChIP-seq (seedling)
- AT5G11620, SWIM zinc finger family protein / mitogen-activated protein kinase kinase kinase (MAPKKK)-like protein: ChIP-seq (seedling)
- AT5G11650, alpha/beta-Hydrolases superfamily protein: ChIP-seq (seedling)
- HSP17.6A (AT5G12030), heat shock protein 17.6A: ChIP-seq (seedling)
- AT5G12050, rho GTPase-activating protein: ChIP-seq (seedling)
- AT5G12090, Protein kinase superfamily protein: ChIP-seq (seedling)
- PYD2 (AT5G12200), pyrimidine 2: ChIP-seq (seedling)
- LRP1 (AT5G12330), Lateral root primordium (LRP) protein-like protein: ChIP-seq (seedling)
- NF-YA1 (AT5G12840), nuclear factor Y, subunit A1: ChIP-seq (seedling)
- AT5G12850, CCCH-type zinc finger protein with ARM repeat domain-containing protein: ChIP-seq (seedling)
- GSL12 (AT5G13000), glucan synthase-like 12: ChIP-seq (seedling)
- EMB3011 (AT5G13010), RNA helicase family protein: ChIP-seq (seedling)
- EML3 (AT5G13020), Emsy N Terminus (ENT)/ plant Tudor-like domains-containing protein: ChIP-seq (seedling)
- AT5G13225, ncRNA: ChIP-seq (seedling)
- AT5G13230, Tetratricopeptide repeat (TPR)-like superfamily protein: ChIP-seq (seedling)
- RARE1 (AT5G13270), Pentatricopeptide repeat (PPR) superfamily protein: ChIP-seq (seedling)
- SFC (AT5G13300), ARF GTPase-activating protein: ChIP-seq (seedling)
- PBS3 (AT5G13320), Auxin-responsive GH3 family protein: ChIP-seq (seedling)
- AAC2 (AT5G13490), ADP/ATP carrier 2: ChIP-seq (seedling)
- AT5G13500, Hyp O-arabinosyltransferase-like protein: ChIP-seq (seedling)
- ABO1 (AT5G13680), IKI3 family protein: ChIP-seq (seedling)
- AT5G13760, Plasma-membrane choline transporter family protein: ChIP-seq (seedling)
- TBP1 (AT5G13820), telomeric DNA binding protein 1: ChIP-seq (seedling)
- AT5G14011: ChIP-seq (seedling)
- AT5G14080, Tetratricopeptide repeat (TPR)-like superfamily protein: ChIP-seq (seedling)
- AT5G14230, ankyrin: ChIP-seq (seedling)
- AT5G14260, Rubisco methyltransferase family protein: ChIP-seq (seedling)
- AT5G14290, Mitochondrial ribosomal protein L37: ChIP-seq (seedling)
- PHB5 (AT5G14300), prohibitin 5: ChIP-seq (seedling)
- EMB3137 (AT5G14320), Ribosomal protein S13/S18 family: ChIP-seq (seedling)
- AT5G14560, uncharacterized protein: ChIP-seq (seedling)
- NRT2.7 (AT5G14570), high affinity nitrate transporter 2.7: ChIP-seq (seedling)
- AT5G14600, S-adenosyl-L-methionine-dependent methyltransferases superfamily protein: ChIP-seq (seedling)
- DRM2 (AT5G14620), domains rearranged methyltransferase 2: ChIP-seq (seedling)
- AT5G14680, Adenine nucleotide alpha hydrolases-like superfamily protein: ChIP-seq (seedling)
- FDH (AT5G14780), formate dehydrogenase: ChIP-seq (seedling)
- AT5G14790, ARM repeat superfamily protein: ChIP-seq (seedling)
- CNGC18 (AT5G14870), cyclic nucleotide-gated channel 18: ChIP-seq (seedling)
- AT5G14900, helicase associated (HA2) domain-containing protein: ChIP-seq (seedling)
- AT5G14910, Heavy metal transport/detoxification superfamily protein: ChIP-seq (seedling)
- SAG101 (AT5G14930), senescence-associated gene 101: ChIP-seq (seedling)
- EDL1 (AT5G15440), EID1-like 1: ChIP-seq (seedling)
- AT5G15550, Transducin/WD40 repeat-like superfamily protein: ChIP-seq (seedling)
- AT5G15570, Bromodomain transcription factor: ChIP-seq (seedling)
- AT5G15805, tRNA-Ile: ChIP-seq (seedling)
- MIR865 (AT5G15833), ncRNA: ChIP-seq (seedling)
- AT5G15870, glycosyl hydrolase family 81 protein: ChIP-seq (seedling)
- TBL21 (AT5G15890), TRICHOME BIREFRINGENCE-LIKE 21: ChIP-seq (seedling)
- SMC5 (AT5G15920), structural maintenance of chromosomes 5: ChIP-seq (seedling)
- GRF5 (AT5G16050), general regulatory factor 5: ChIP-seq (seedling)
- AT5G16090, RAD23 UV excision repair family protein: ChIP-seq (seedling)
- AT5G16120, alpha/beta-Hydrolases superfamily protein: ChIP-seq (seedling)
- AT5G16200, 50S ribosomal protein-like protein: ChIP-seq (seedling)
- AT5G16220, Octicosapeptide/Phox/Bem1p family protein: ChIP-seq (seedling)
- AT5G16240, Plant stearoyl-acyl-carrier-protein desaturase family protein: ChIP-seq (seedling)
- AT5G16250, uncharacterized protein: ChIP-seq (seedling)
- ELF9 (AT5G16260), RNA binding (RRM/RBD/RNP motifs) family protein: ChIP-seq (seedling)
- UCH1 (AT5G16310), Peptidase C12, ubiquitin carboxyl-terminal hydrolase 1: ChIP-seq (seedling)
- RGP5 (AT5G16510), Alpha-1,4-glucan-protein synthase family protein: ChIP-seq (seedling)
- ORC3 (AT5G16690), origin recognition complex subunit 3: ChIP-seq (seedling)
- DHAR3 (AT5G16710), dehydroascorbate reductase 1: ChIP-seq (seedling)
- TOZ (AT5G16750), Transducin family protein / WD-40 repeat family protein: ChIP-seq (seedling)
- ITPK1 (AT5G16760), Inositol 1,3,4-trisphosphate 5/6-kinase family protein: ChIP-seq (seedling)
- AT5G16810, Protein kinase superfamily protein: ChIP-seq (seedling)
- HSF3 (AT5G16820), heat shock factor 3: ChIP-seq (seedling)
- AT5G16930, AAA-type ATPase family protein: ChIP-seq (seedling)
- AER (AT5G16970), alkenal reductase: ChIP-seq (seedling)
- AT5G17090, Cystatin/monellin superfamily protein: ChIP-seq (seedling)
- AT5G17270, Protein prenylyltransferase superfamily protein: ChIP-seq (seedling)
- AT5G17280, oxidoreductase-like protein, amino-terminal protein: ChIP-seq (seedling)
- AT5G17660, tRNA (guanine-N-7) methyltransferase: ChIP-seq (seedling)
- AT5G17780, alpha/beta-Hydrolases superfamily protein: ChIP-seq (seedling)
- AT5G17840, DnaJ/Hsp40 cysteine-rich domain superfamily protein: ChIP-seq (seedling)
- AT5G17950, disease resistance protein: ChIP-seq (seedling)
- AT5G18040, target of trans acting-siR480/255 protein: ChIP-seq (seedling)
- AT5G18245, ncRNA: ChIP-seq (seedling)
- NUFIP (AT5G18440), GATA zinc finger protein: ChIP-seq (seedling)
- AT5G18475, Pentatricopeptide repeat (PPR) superfamily protein: ChIP-seq (seedling)
- AT5G18525, protein serine/threonine kinase: ChIP-seq (seedling)
- CHR17 (AT5G18620), chromatin remodeling factor17: ChIP-seq (seedling)
- AT5G18760, RING/U-box superfamily protein: ChIP-seq (seedling)
- AT5G18770, F-box/FBD-like domains containing protein: ChIP-seq (seedling)
- NSH3 (AT5G18860), inosine-uridine preferring nucleoside hydrolase family protein: ChIP-seq (seedling)
- AT5G18940, Mo25 family protein: ChIP-seq (seedling)
- MPK16 (AT5G19010), mitogen-activated protein kinase 16: ChIP-seq (seedling)
- AT5G19060, cytochrome P450 family protein: ChIP-seq (seedling)
- AT5G19130, GPI transamidase component family protein / Gaa1-like family protein: ChIP-seq (seedling)
- TBL11 (AT5G19160), TRICHOME BIREFRINGENCE-LIKE 11: ChIP-seq (seedling)
- AT5G19190, uncharacterized protein: ChIP-seq (seedling)
- AT5G19290, alpha/beta-Hydrolases superfamily protein: ChIP-seq (seedling)
- AT5G19300, methyltransferase C9orf114 protein: ChIP-seq (seedling)
- AT5G19370, rhodanese-like domain-containing protein / PPIC-type PPIASE domain-containing protein: ChIP-seq (seedling)
- NUDT24 (AT5G19470), nudix hydrolase homolog 24: ChIP-seq (seedling)
- AT5G19490, Histone superfamily protein: ChIP-seq (seedling)
- AT5G19540, thermosome subunit gamma: ChIP-seq (seedling)
- S1P (AT5G19660), SITE-1 protease: ChIP-seq (seedling)
- AT5G19670, Exostosin family protein: ChIP-seq (seedling)
- AT5G19729: ChIP-seq (seedling)
- AT5G19750, Peroxisomal membrane 22 kDa (Mpv17/PMP22) family protein: ChIP-seq (seedling)
- TUA3 (AT5G19770), tubulin alpha-3: ChIP-seq (seedling)
- TUA5 (AT5G19780), tubulin alpha-5: ChIP-seq (seedling)
- RAP2.11 (AT5G19790), uncharacterized protein: ChIP-seq (seedling)
- AT5G19800, hydroxyproline-rich glycoprotein family protein: ChIP-seq (seedling)
- AT5G19830, Peptidyl-tRNA hydrolase family protein: ChIP-seq (seedling)
- AT5G19900, PRLI-interacting factor: ChIP-seq (seedling)
- RAN-1 (AT5G20010), RAS-related nuclear protein-1: ChIP-seq (seedling)
- AT5G20290, Ribosomal protein S8e family protein: ChIP-seq (seedling)
- Toc90 (AT5G20300), Avirulence induced gene (AIG1) family protein: ChIP-seq (seedling)
- EFR (AT5G20480), EF-TU receptor: ChIP-seq (seedling)
- AT5G20500, Glutaredoxin family protein: ChIP-seq (seedling)
- BRXL4 (AT5G20540), BREVIS RADIX-like 4: ChIP-seq (seedling)
- RBX1 (AT5G20570), RING-box 1: ChIP-seq (seedling)
- AT5G20660, Zn-dependent exopeptidases superfamily protein: ChIP-seq (seedling)
- AT5G20700, senescence-associated family protein, putative (DUF581): ChIP-seq (seedling)
- AT5G20790, uncharacterized protein: ChIP-seq (seedling)
- AT5G20840, Phosphoinositide phosphatase family protein: ChIP-seq (seedling)
- AIP2 (AT5G20910), RING/U-box superfamily protein: ChIP-seq (seedling)
- FBX2 (AT5G21040), F-box protein 2: ChIP-seq (seedling)
- AT5G21050, hyccin: ChIP-seq (seedling)
- CIPK26 (AT5G21326), Ca2+regulated serine-threonine protein kinase family protein: ChIP-seq (seedling)
- AT5G21378, tRNA-Asp: ChIP-seq (seedling)
- NdhU (AT5G21430), Chaperone DnaJ-domain superfamily protein: ChIP-seq (seedling)
- AT5G22040, ubiquitin carboxyl-terminal hydrolase: ChIP-seq (seedling)
- AT5G22140, FAD/NAD(P)-binding oxidoreductase family protein: ChIP-seq (seedling)
- AT5G22280, peptidyl-prolyl cis-trans isomerase G: ChIP-seq (seedling)
- AT5G22310, trichohyalin-like protein: ChIP-seq (seedling)
- TGH (AT5G23080), SWAP (Suppressor-of-White-APricot)/surp domain-containing protein: ChIP-seq (seedling)
- NF-YB13 (AT5G23090), nuclear factor Y, subunit B13: ChIP-seq (seedling)
- NIC2 (AT5G23230), nicotinamidase 2: ChIP-seq (seedling)
- FSD3 (AT5G23310), Fe superoxide dismutase 3: ChIP-seq (seedling)
- AT5G23340, RNI-like superfamily protein: ChIP-seq (seedling)
- AT5G23490, uncharacterized protein: ChIP-seq (seedling)
- AT5G23600, RNA 2'-phosphotransferase, Tpt1 / KptA family: ChIP-seq (seedling)
- AT5G23610, DYAD protein: ChIP-seq (seedling)
- PDR2 (AT5G23630), phosphate deficiency response 2: ChIP-seq (seedling)
- AT5G23910, ATP binding microtubule motor family protein: ChIP-seq (seedling)
- MIND (AT5G24020), septum site-determining protein (MIND): ChIP-seq (seedling)
- SLAH3 (AT5G24030), SLAC1 homologue 3: ChIP-seq (seedling)
- AT5G24080, Protein kinase superfamily protein: ChIP-seq (seedling)
- SIGE (AT5G24120), sigma factor E: ChIP-seq (seedling)
- AT5G24155, FAD/NAD(P)-binding oxidoreductase family protein: ChIP-seq (seedling)
- ATXR6 (AT5G24330), TRITHORAX-RELATED PROTEIN 6: ChIP-seq (seedling)
- AT5G24340, 3'-5' exonuclease domain-containing protein: ChIP-seq (seedling)
- AT5G24350, neuroblastoma-amplified sequence protein: ChIP-seq (seedling)
- AT5G24352, Serine/threonine-protein kinase WNK (With No Lysine)-like protein: ChIP-seq (seedling)
- EMB2024 (AT5G24400), NagB/RpiA/CoA transferase-like superfamily protein: ChIP-seq (seedling)
- AT5G24740, vacuolar protein sorting-associated protein, putative (DUF1162): ChIP-seq (seedling)
- CYP714A1 (AT5G24910), cytochrome P450, family 714, subfamily A, polypeptide 1: ChIP-seq (seedling)
- AT5G24980, uncharacterized protein: ChIP-seq (seedling)
- AT5G25020, enhanced disease resistance-like protein (DUF1336): ChIP-seq (seedling)
- CYP71B11 (AT5G25120), cytochrome p450, family 71, subfamily B, polypeptide 11: ChIP-seq (seedling)
- AT5G25280, serine-rich protein-like protein: ChIP-seq (seedling)
- AT5G25440, Protein kinase superfamily protein: ChIP-seq (seedling)
- AT5G25450, Cytochrome bd ubiquinol oxidase, 14kDa subunit: ChIP-seq (seedling)
- AT5G25470, AP2/B3-like transcriptional factor family protein: ChIP-seq (seedling)
- AT5G25475, AP2/B3-like transcriptional factor family protein: ChIP-seq (seedling)
- AT5G25590, DNA ligase (DUF630 and DUF632): ChIP-seq (seedling)
- AT5G25757, RNA polymerase I-associated factor PAF67: ChIP-seq (seedling)
- PEX4 (AT5G25760), peroxin4: ChIP-seq (seedling)
- RLP52 (AT5G25910), receptor like protein 52: ChIP-seq (seedling)
- AT5G26220, ChaC-like family protein: ChIP-seq (seedling)
- MSS1 (AT5G26340), Major facilitator superfamily protein: ChIP-seq (seedling)
- AT5G26617, reverse transcriptase-like protein: ChIP-seq (seedling)
- AT5G26680, 5'-3' exonuclease family protein: ChIP-seq (seedling)
- AT5G26749, C2H2 and C2HC zinc fingers superfamily protein: ChIP-seq (seedling)
- AT5G26790, uncharacterized protein: ChIP-seq (seedling)
- AT5G26850, Uncharacterized protein: ChIP-seq (seedling)
- LON1 (AT5G26860), lon protease 1: ChIP-seq (seedling)
- AT5G26912: ChIP-seq (seedling)
- DPD1 (AT5G26940), Polynucleotidyl transferase, ribonuclease H-like superfamily protein: ChIP-seq (seedling)
- TPR3 (AT5G27030), TOPLESS-related 3: ChIP-seq (seedling)
- GLR2.1 (AT5G27100), glutamate receptor 2.1: ChIP-seq (seedling)
- AT5G27280, Zim17-type zinc finger protein: ChIP-seq (seedling)
- GID1C (AT5G27320), alpha/beta-Hydrolases superfamily protein: ChIP-seq (seedling)
- AT5G27395, Mitochondrial inner membrane translocase complex, subunit Tim44-related protein: ChIP-seq (seedling)
- AT5G27460, Tetratricopeptide repeat (TPR)-like superfamily protein: ChIP-seq (seedling)
- AT5G27715, tRNA-Glu: ChIP-seq (seedling)
- emb1644 (AT5G27720), Small nuclear ribonucleoprotein family protein: ChIP-seq (seedling)
- AT5G27730, heparan-alpha-glucosaminide N-acetyltransferase-like protein (DUF1624): ChIP-seq (seedling)
- AT5G27890, uncharacterized protein: ChIP-seq (seedling)
- AT5G27920, F-box family protein: ChIP-seq (seedling)
- AT5G28442, quinoprotein amine dehydrogenase, beta chain-like; RIC1-like guanyl-nucleotide exchange factor: ChIP-seq (seedling)
- BZO2H3 (AT5G28770), bZIP transcription factor family protein: ChIP-seq (seedling)
- AT5G29044: ChIP-seq (seedling)
- AT5G30495, Fcf2 pre-rRNA processing protein: ChIP-seq (seedling)
- AT5G32450, RNA binding (RRM/RBD/RNP motifs) family protein: ChIP-seq (seedling)
- AT5G33300, chromosome-associated kinesin-like protein: ChIP-seq (seedling)
- CUE1 (AT5G33320), Glucose-6-phosphate/phosphate translocator-like protein: ChIP-seq (seedling)
- AT5G33806, uncharacterized protein: ChIP-seq (seedling)
- AT5G35160, Endomembrane protein 70 protein family: ChIP-seq (seedling)
- PTM (AT5G35210), PHD type transcription factor with transmembrane domain protein (PTM): ChIP-seq (seedling)
- MIR396b (AT5G35407), ncRNA: ChIP-seq (seedling)
- AT5G35660, Glycine-rich protein family: ChIP-seq (seedling)
- ACS (AT5G36880), acetyl-CoA synthetase: ChIP-seq (seedling)
- AT5G36925, uncharacterized protein: ChIP-seq (seedling)
- AT5G37010, rho GTPase-activating protein: ChIP-seq (seedling)
- CIP4 (AT5G37190), COP1-interacting protein 4: ChIP-seq (seedling)
- AT5G37290, ARM repeat superfamily protein: ChIP-seq (seedling)
- AT5G37340, ZPR1 zinc-finger domain protein: ChIP-seq (seedling)
- AT5G37350, Serine/threonine-protein kinase Rio1: ChIP-seq (seedling)
- AT5G37400, hypothetical protein (DUF577): ChIP-seq (seedling)
- AT5G37440, Chaperone DnaJ-domain superfamily protein: ChIP-seq (seedling)
- AT5G37460, hypothetical protein (DUF577): ChIP-seq (seedling)
- AT5G37760, Chaperone DnaJ-domain superfamily protein: ChIP-seq (seedling)
- AT5G37920, hypothetical protein (DUF577): ChIP-seq (seedling)
- AT5G38050, RNA polymerase II transcription elongation factor: ChIP-seq (seedling)
- PMI15 (AT5G38150), pseudo: ChIP-seq (seedling)
- AT5G38155, tRNA-Val: ChIP-seq (seedling)
- RBCS1B (AT5G38430), Ribulose bisphosphate carboxylase (small chain) family protein: ChIP-seq (seedling)
- AT5G38510, Rhomboid-related intramembrane serine protease family protein: ChIP-seq (seedling)
- AT5G38520, alpha/beta-Hydrolases superfamily protein: ChIP-seq (seedling)
- TSBtype2 (AT5G38530), tryptophan synthase beta type 2: ChIP-seq (seedling)
- AT5G38550, Mannose-binding lectin superfamily protein: ChIP-seq (seedling)
- AT5G38670, Galactose oxidase/kelch repeat superfamily protein: ChIP-seq (seedling)
- AT5G38720, ribosomal RNA-processing 7 protein: ChIP-seq (seedling)
